Organism: Homo sapiens

Steps:

1. Hydrolysis
GTP -> GDP
Location: extrinsic component of cytoplasmic side of plasma membrane
Catalysed by: G alpha i [integral component of plasma membrane]
Regulated by: RGS
Where:
  RGS: any of RGS1, RGS17, RGS20, RGS12, RGS13, RGS16, RGS5, RGS3, RGS19, RGS8, RGS4, RGS14, RGS9, RGS2, RGS10, RGS11, RGS18, RGS7, RGS6
  G alpha i: any of GNAI1, GNAI2
PMID: 8774883

Participating genes (21): GNAI1, GNAI2, RGS1, RGS10, RGS11, RGS12, RGS13, RGS14, RGS16, RGS17, RGS18, RGS19, RGS2, RGS20, RGS3, RGS4, RGS5, RGS6, RGS7, RGS8, RGS9

These steps make up the pathway: Negative regulation of (G alpha i GDP-GTP exchange signaling) ( GPCR signaling (G alpha i) )
INOH (Pathway Commons 12) MI0019550

PMID: 14734786